Published model iMO1056: Cofactor and Prosthetic Group Biosynthesis
Organism: Pseudomonas aeruginosa PAO1
79 reactions and 86 genes.
The model file names no subsystems; reactions are grouped by the subsystem or pathway that their identifiers have in BiGG, VMH, KEGG or MetaCyc, so a group may be only a fragment of its pathway.

reaction | equation | compartment | EC | gene rule | PMID
acyl-carrier protein synthase | apoprotein + CoA => acyl carrier protein + H+ + Adenosine 3',5'-bisphosphate | cytosol | 2.7.8.7 | pcpS | -
4-amino-4-deoxychorismate synthase | Chorismate + L-Glutamine => 4-amino-4-deoxychorismate + L-Glutamate | cytosol | 2.6.1.85 | pabB | -
4-aminobenzoate synthase | 4-amino-4-deoxychorismate => 4-Aminobenzoate + H+ + Pyruvate | cytosol | 4.1.3.38 | pabC | -
1-deoxy-D-xylulose 5-phosphate synthase | Glyceraldehyde 3-phosphate + H+ + Pyruvate => CO2 + 1-deoxy-D-xylulose 5-phosphate | cytosol | 2.2.1.7 | dxs | -
dihydrofolate synthase | ATP + Dihydropteroate + L-Glutamate => ADP + 7,8-Dihydrofolate + H+ + Phosphate | cytosol | 6.3.2.12, 6.3.2.17 | folC | -
Glutamyl-tRNA synthetase | ATP + L-Glutamate + tRNA (Glu) => AMP + L-Glutamyl-tRNA(Glu) + Diphosphate | cytosol | 6.1.1, 6.1.1.17, 6.1.1.24 | PA4724 or gltX | -
glutamyl-tRNA reductase | L-Glutamyl-tRNA(Glu) + H+ + NADPH => L-Glutamate 1-semialdehyde + NADP+ + tRNA (Glu) | cytosol | 1.2.1.70 | hemA | -
O-Phospho-4-hydroxy-L-threonine:2-oxoglutarate aminotransferase | L-Glutamate + 2-Oxo-3-hydroxy-4-phosphobutanoate <=> 2-Oxoglutarate + O-Phospho-4-hydroxy-L-threonine | cytosol | 2.6.1.52 | serC | -
4-Hydroxy-L-threonine synthase | H2O + O-Phospho-4-hydroxy-L-threonine => 4-Hydroxy-L-threonine + Phosphate | cytosol | 4.2.3, 4.2.3.1 | thrC | -
S-adenosylmethione:2-demethylmenaquinone methyltransferase | 2-Demethylmenaquinone 8 + S-Adenosyl-L-methionine => S-Adenosyl-L-homocysteine + H+ + Menaquinone 8 | cytosol | - | PA1772 | -
aspartate 1-decarboxylase | L-Aspartate + H+ => beta-Alanine + CO2 | cytosol | 4.1.1.11, 4.1.1.15 | panD | -
pantothenate synthase | beta-Alanine + ATP + (R)-Pantoate => AMP + H+ + (R)-Pantothenate + Diphosphate | cytosol | 6.3.2.1 | panC | -
pantothenate kinase | ATP + (R)-Pantothenate => D-4'-Phosphopantothenate + ADP + H+ | cytosol | 2.7.1.33 | PA0724 | -
phosphopantothenate-cysteine ligase | D-4'-Phosphopantothenate + CTP + L-Cysteine => N-((R)-4-Phosphopantothenoyl)-L-cysteine + CMP + H+ + Diphosphate | cytosol | 6.3.2.5 | coaC | -
phosphopantothenoylcysteine decarboxylase | N-((R)-4-Phosphopantothenoyl)-L-cysteine + H+ => CO2 + Pantetheine 4'-phosphate | cytosol | 4.1.1.36 | coaC | -
pantetheine-phosphate adenylyltransferase | ATP + H+ + Pantetheine 4'-phosphate => Dephospho-CoA + Diphosphate | cytosol | 2.7.7.3 | coaD | -
dephospho-CoA kinase | ATP + Dephospho-CoA => ADP + CoA + H+ | cytosol | 2.7.1.24 | coaE | -
L-aspartate oxidase | L-Aspartate + O2 => Hydrogen peroxide + H+ + Iminoaspartate | cytosol | 1.4.3.16 | nadB | -
quinolinate synthase | Dihydroxyacetone phosphate + Iminoaspartate => 2 H2O + Phosphate + Quinolinate | cytosol | 2.5.1.72 | nadA | -
nicotinate-nucleotide diphosphorylase (carboxylating) | 2 H+ + 5-Phospho-alpha-D-ribose 1-diphosphate + Quinolinate => CO2 + Nicotinate D-ribonucleotide + Diphosphate | cytosol | 2.4.2.19 | nadC | -
nicotinate-nucleotide-dimethylbenzimidazole phosphoribosyltransferase | 5,6-Dimethylbenzimidazole + Nicotinate D-ribonucleotide => N1-(5-Phospho-alpha-D-ribosyl)-5,6-dimethylbenzimidazole + H+ + Nicotinate | cytosol | 2.4.2.21 | cobU | -
Cobinamide adenyltransferase | ATP + Cobinamide + H2O <=> Adenosyl cobinamide + Phosphate + Diphosphate | cytosol | 2.5.1.17 | cobO | -
chorismate pyruvate lyase | Chorismate => 4-Hydroxybenzoate + Pyruvate | cytosol | 4.1.3.40 | PA5357 | -
4-hydroxybenzoate octaprenyltransferase | 4-Hydroxybenzoate + all-trans-Octaprenyl diphosphate => 3-Octaprenyl-4-hydroxybenzoate + Diphosphate | cytosol | 2.5.1.39 | ubiA | -
3-octaprenyl-4-hydroxybenzoate carboxy-lyase | 3-Octaprenyl-4-hydroxybenzoate + H+ => 2-Octaprenylphenol + CO2 | cytosol | 4.1.1.98 | PA0254 or PA5237 | -
2-Octaprenylphenol hydroxylase | 2-Octaprenylphenol + 0.5 O2 => 2-Octaprenyl-6-hydroxyphenol | cytosol | - | PA5236 or ubiB | -
R04988 | 2-Octaprenyl-6-hydroxyphenol + S-Adenosyl-L-methionine => 2-Octaprenyl-6-methoxyphenol + S-Adenosyl-L-homocysteine + H+ | cytosol | 2.1.1.222 | ubiG | -
2-octaprenyl-6-methoxyphenol hydroxylase | 2-Octaprenyl-6-methoxyphenol + 0.5 O2 => 2-Octaprenyl-6-methoxy-1,4-benzoquinol | cytosol | - | ubiH | -
2-Octaprenyl-6-methoxy-benzoquinol methylase | 2-Octaprenyl-6-methoxy-1,4-benzoquinol + S-Adenosyl-L-methionine => 2-Octaprenyl-3-methyl-6-methoxy- 1,4-benzoquinol + S-Adenosyl-L-homocysteine + H+ | cytosol | 2.1.1.201 | ubiE | -
2-Octaprenyl-3-methyl-6-methoxy-1,4-benzoquinol hydroxylase | 2-Octaprenyl-3-methyl-6-methoxy- 1,4-benzoquinol + 0.5 O2 => 2-Octaprenyl-3-methyl-5-hydroxy-6-methoxy-1,4-benzoquinol | cytosol | - | PA5221 | -
3-Dimethylubiquinonol 3-methyltransferase | 2-Octaprenyl-3-methyl-5-hydroxy-6-methoxy-1,4-benzoquinol + S-Adenosyl-L-methionine => S-Adenosyl-L-homocysteine + H+ + Ubiquinol-8 | cytosol | 2.1.1.64 | ubiG | -
2,3-dihydroxybenzoate adenylate synthase | 2,3-Dihydroxybenzoate + ATP + H+ <=> (2,3-Dihydroxybenzoyl)adenylate + Diphosphate | cytosol | 2.7.7.58 | - | -
enterochelin synthase | 3 (2,3-Dihydroxybenzoyl)adenylate + 3 L-seryl-AMP => 6 AMP + Enterochelin + 9 H+ | cytosol | - | pcpS | -
diaminohydroxyphosphoribosylaminopyrimidine deaminase | 2,5-Diamino-6-hydroxy-4-(5'-phosphoribosylamino)-pyrimidine + H2O + H+ => 5-Amino-6-(5'-phosphoribosylamino)uracil + Ammonium | cytosol | 3.5.4.26 | ribD | -
5-amino-6-(5-phosphoribosylamino)uracil reductase | 5-Amino-6-(5'-phosphoribosylamino)uracil + H+ + NADPH => 5-Amino-6-(5'-phosphoribitylamino)uracil + NADP+ | cytosol | 1.1.1.193 | ribD | -
pyrimidine phosphatase | 5-Amino-6-(5'-phosphoribitylamino)uracil + H2O => 4-(1-D-Ribitylamino)-5-aminouracil + Phosphate | cytosol | 3.1.3.-, 3.1.3.104 | aceK | -
riboflavin synthase | 4-(1-D-Ribitylamino)-5-aminouracil + 3,4-dihydroxy-2-butanone 4-phosphate => 6,7-Dimethyl-8-(1-D-ribityl)lumazine + 2 H2O + Phosphate | cytosol | 2.5.1.78, 2.5.1.9 | ribE | -
riboflavin synthase | 2 6,7-Dimethyl-8-(1-D-ribityl)lumazine => 4-(1-D-Ribitylamino)-5-aminouracil + Riboflavin | cytosol | 2.5.1.9 | ribC and ribE | -
riboflavin kinase | ATP + Riboflavin => ADP + flavin mononucleotide + H+ | cytosol | 2.7.1.26 | ribF | -
FMN adenylyltransferase | ATP + flavin mononucleotide + H+ => FAD + Diphosphate | cytosol | 2.7.7.2 | ribF | -
dimethylallyltranstransferase | Dimethylallyl diphosphate + Isopentenyl diphosphate => Geranyl diphosphate + Diphosphate | cytosol | 2.5.1.1 | ispA | -
geranyltranstransferase | Geranyl diphosphate + Isopentenyl diphosphate => Farnesyl diphosphate + Diphosphate | cytosol | 2.5.1.10 | ispA | -
Heme O synthase | Farnesyl diphosphate + H2O + Protoheme => H+ + Heme O + Diphosphate | cytosol | 2.5.1.- | cyoE | -
Octaprenyl pyrophosphate synthase | Farnesyl diphosphate + 5 Isopentenyl diphosphate => all-trans-Octaprenyl diphosphate + 5 Diphosphate | cytosol | 2.5.1.90 | ispB | -
Erythrose 4-phosphate dehydrogenase | D-Erythrose 4-phosphate + H2O + NAD+ <=> 4-Phospho-D-erythronate + 2 H+ + NADH | cytosol | 1.2.1.72 | epd | -
Erythronate 4-phosphate (4per) dehydrogenase | 4-Phospho-D-erythronate + NAD+ <=> H+ + NADH + 2-Oxo-3-hydroxy-4-phosphobutanoate | cytosol | 1.1.1.290 | pdxB | -
glutathione synthase | ATP + gamma-L-Glutamyl-L-cysteine + Glycine => ADP + Reduced glutathione + H+ + Phosphate | cytosol | 6.3.2.3 | gshB | -
GTP cyclohydrolase I | GTP + H2O => 2-Amino-4-hydroxy-6-(erythro-1,2,3-trihydroxypropyl)dihydropteridine triphosphate + Formate + H+ | cytosol | 3.5.4.16 | folE1 or folE2 | -
GTP diphosphokinase | ATP + GTP => AMP + Guanosine 3'-diphosphate 5'-triphosphate + H+ | cytosol | 2.7.6.5 | relA | -
hydroxymethylpyrimidine kinase (ATP) | 4-Amino-5-hydroxymethyl-2-methylpyrimidine + ATP => 4-Amino-2-methyl-5-phosphomethylpyrimidine + ADP + H+ | cytosol | 2.7.1.49 | thiD | -
phosphomethylpyrimidine kinase | 4-Amino-2-methyl-5-phosphomethylpyrimidine + ATP => 2-Methyl-4-amino-5-hydroxymethylpyrimidine diphosphate + ADP | cytosol | 2.7.4.7 | thiD | -
thiamine-phosphate diphosphorylase | 2-Methyl-4-amino-5-hydroxymethylpyrimidine diphosphate + 4-Methyl-5-(2-phosphoethyl)-thiazole + H+ => Diphosphate + Thiamin monophosphate | cytosol | 2.5.1.3 | PA4400 or thiE | -
isochorismatase | H2O + Isochorismate => 2,3-Dihydro-2,3-dihydroxybenzoate + Pyruvate | cytosol | 3.3.2.1 | phzD2 or phzD1 | -
2-C-methyl-D-erythritol 4-phosphate cytidylyltransferase | 2-C-methyl-D-erythritol 4-phosphate + CTP + H+ => 4-(cytidine 5'-diphospho)-2-C-methyl-D-erythritol + Diphosphate | cytosol | 2.7.7.60 | ygbP | -
4-(cytidine 5'-diphospho)-2-C-methyl-D-erythritol kinase | 4-(cytidine 5'-diphospho)-2-C-methyl-D-erythritol + ATP => 2-phospho-4-(cytidine 5'-diphospho)-2-C-methyl-D-erythritol + ADP + H+ | cytosol | 2.7.1.148 | ipk | -
2-C-methyl-D-erythritol 2,4-cyclodiphosphate synthase | 2-phospho-4-(cytidine 5'-diphospho)-2-C-methyl-D-erythritol => 2-C-methyl-D-erythritol 2,4-cyclodiphosphate + CMP | cytosol | 4.6.1.12 | ygbB | -
3-methyl-2-oxobutanoate hydroxymethyltransferase | 3-Methyl-2-oxobutanoate + H2O + 5,10-Methylenetetrahydrofolate => 2-Dehydropantoate + 5,6,7,8-Tetrahydrofolate | cytosol | 2.1.2.11 | panB | -
2-dehydropantoate 2-reductase | 2-Dehydropantoate + H+ + NADPH => NADP+ + (R)-Pantoate | cytosol | 1.1.1.169 | panE | -
NAD kinase | ATP + NAD+ => ADP + H+ + NADP+ | cytosol | 2.7.1.23 | PA3088 | -
NAD synthase (nh4) | ATP + Deamino-NAD+ + Ammonium => AMP + H+ + NAD+ + Diphosphate | cytosol | 6.3.1.5, 6.3.5.1 | nadE | -
nicotinamide-nucleotide adenylyltransferase | ATP + H+ + NMN => NAD+ + Diphosphate | cytosol | 2.7.7.1, 2.7.7.18 | nadD | -
porphobilinogen synthase | 2 5-Amino-4-oxopentanoate => 2 H2O + H+ + Porphobilinogen | cytosol | 4.2.1.24 | hemB | -
hydroxymethylbilane synthase | H2O + 4 Porphobilinogen => Hydroxymethylbilane + 4 Ammonium | cytosol | 2.5.1.61, 4.3.1.8 | hemC | -
uroporphyrinogen-III synthase | Hydroxymethylbilane => H2O + Uroporphyrinogen III | cytosol | 4.2.1.75 | hemD | -
uroporphyrinogen methyltransferase | 2 S-Adenosyl-L-methionine + Uroporphyrinogen III => 2 S-Adenosyl-L-homocysteine + H+ + dihydrosirohydrochlorin | cytosol | 2.1.1.107 | PA0510 or cobA or PA5258 or cysG | -
sirohydrochlorin dehydrogenase (NAD) | NAD+ + dihydrosirohydrochlorin => 2 H+ + NADH + sirohydrochlorin | cytosol | 1.3.1.76 | cysG | -
sirohydrochlorin ferrochetalase | Fe2+ + sirohydrochlorin => 2 H+ + Siroheme | cytosol | 4.99.1.4 | cysG | -
uroporphyrinogen decarboxylase (uroporphyrinogen III) | 4 H+ + Uroporphyrinogen III => 4 CO2 + Coproporphyrinogen III | cytosol | 4.1.1.37 | hemE | -
coproporphyrinogen oxidase | Coproporphyrinogen III + 2 H+ + O2 => 2 CO2 + 2 H2O + Protoporphyrinogen IX | cytosol | 1.3.3.3 | hemF | -
protoporphyrinogen oxidase | 1.5 O2 + Protoporphyrinogen IX => 3 H2O + Protoporphyrin | cytosol | 1.3.3.4 | PA5257 or hemK | -
Heme B synthesis reaction | Fe2+ + Protoporphyrin => H+ + Protoheme | cytosol | 4.99.1.1 | hemH | -
pyridoxal kinase (Pyridoxamine) | ATP + Pyridoxamine => ADP + H+ + Pyridoxamine 5'-phosphate | cytosol | 2.7.1.35 | pdxY | -
pyridoxamine-phosphate oxidase | H2O + O2 + Pyridoxamine 5'-phosphate => Hydrogen peroxide + Ammonium + Pyridoxal 5'-phosphate | cytosol | 1.4.3.5 | pdxH | -
alanine transaminase | L-Alanine + Pyridoxal 5'-phosphate => Pyridoxamine 5'-phosphate + Pyruvate | cytosol | - | glyA1 or glyA2 or glyA3 | -
pyridoxal kinase (Pyridoxal) | ATP + Pyridoxal => ADP + 2 H+ + Pyridoxal 5'-phosphate | cytosol | 2.7.1.35 | pdxY | -
o-succinylbenzoate-CoA ligase | ATP + CoA + o-Succinylbenzoate => AMP + Diphosphate + O-Succinylbenzoyl-CoA | cytosol | 6.2.1.26 | (PA1617 or PA3924 or PA1215 or PA3860 or PA2557 or PA4198) or fadD1 or fadD2 | -
naphthoate synthase | O-Succinylbenzoyl-CoA => CoA + 1,4-Dihydroxy-2-naphthoate | cytosol | 4.1.3.36 | liuC | -
Pyridoxine 5-phosphate phosphatase | H2O + Pyridoxine 5'-phosphate => Phosphate + Pyridoxine | cytosol | 3.1.3.74 | phoA | -
pyridoxal kinase (Pyridoxine) | ATP + Pyridoxine => ADP + H+ + Pyridoxine 5'-phosphate | cytosol | 2.7.1.35 | pdxY | -

Genes: thrC, pcpS, pabC, pabB, glyA1, glyA2, glyA3, PA1772, ribD, panD, nadB, cobO, ipk, PA5357, hemF, folC, ispA, ubiG, coaE, panE, dxs, epd, hemH, ribF, hemA, PA4724, gltX, gshB, folE1, folE2, relA, ubiA, cyoE, hemC, thiD, phzD2, phzD1, ygbB, ygbP, panB, PA3088, nadE, nadD, cobU, nadC, liuC, ispB, serC, ubiE, PA5221, ubiH, PA0254, PA5237, PA5236, ubiB, panC, phoA, pdxB, aceK, PA0724, hemB, coaC, PA5257, hemK, coaD, pdxH, pdxY, nadA, ribE, ribC, cysG, PA1617, PA3924, PA1215, PA3860, PA2557, PA4198, fadD1, fadD2, PA4400, thiE, PA0510, cobA, PA5258, hemD, hemE